Tetrahydrofolate interconversion in Shewanella baltica (strain OS195)

Class: One-carbon metabolism

Member: Formate--tetrahydrofolate ligase, gene fhs (Sbal195_3930), UniProt A9L3Z6, EC 6.3.4.3
  (6S)-5,6,7,8-tetrahydrofolate + formate + ATP = (6R)-10-formyltetrahydrofolate + ADP + phosphate [RHEA:20221]
  Evidence for the pathway: by sequence model
Member: Bifunctional protein FolD, gene folD (Sbal195_1625), UniProt A9KWH5, EC 1.5.1.5, 3.5.4.9
  (6R)-5,10-methylene-5,6,7,8-tetrahydrofolate + NADP(+) = (6R)-5,10-methenyltetrahydrofolate + NADPH [RHEA:22812]
  (6R)-5,10-methenyltetrahydrofolate + H2O = (6R)-10-formyltetrahydrofolate + H(+) [RHEA:23700]
  Evidence for the pathway: by sequence model
Member: Serine hydroxymethyltransferase, gene glyA (Sbal195_3305), UniProt A9KYJ6, EC 2.1.2.1
  (6R)-5,10-methylene-5,6,7,8-tetrahydrofolate + glycine + H2O = (6S)-5,6,7,8-tetrahydrofolate + L-serine [RHEA:15481]
  Cofactors: pyridoxal 5'-phosphate
  Location: Cytoplasm
  Function: Catalyzes the reversible interconversion of serine and glycine with tetrahydrofolate (THF) serving as the one-carbon carrier. This reaction serves as the major source of one-carbon groups required for the biosynthesis of purines, thymidylate, methionine, and other important biomolecules. Also exhibits THF-independent aldolase activity toward beta-hydroxyamino acids, producing glycine and aldehydes, via a retro-aldol mechanism.
  Evidence for the pathway: by sequence model
